Pathway figure: An Updated Understanding of the Role of YAP in Driving Oncogenic Responses
Paper: An Updated Understanding of the Role of YAP in Driving Oncogenic Responses. Giampaolo Morciano, et al. Cancers (Basel). 2021 Jun;13(12):3100. PMC8234554, F2
Candidate Homo sapiens genes, from OCR of the figure and alias matching: RHOA, LATS2, LATS1, AMOTL1, NLK, CDH1, CTNNB1, PTPN14, CRB3, MST1
Candidate Mus musculus genes, from OCR of the figure and alias matching: Rhoa, Lats2, Lats1, Amotl1, Nlk, Cdh1, bd, Ctnnb1, Ptpn14, Crb3, Mst1

Caption: YAP structure and regulation. In the present figure, YAP structure (bottom) is depicted by showing all binding domains allowing protein-protein interactions to exert YAP pro-tumorigenic functions. From the N-terminus to C-terminus of the 488 aa protein it can be distinguished a proline-rich domain (PP), one TEAD binding domain (BD), one 14-3-3 BD, two WW domains, one transcriptional activation domain (TAD) and one PDZ BD. Yellow circles highlight phosphorylation sites at serine (S). Green circles evidence phosphorylation sites at tyrosine (Y) and one additional site for lysine (K) methylation is reported. Close to these regulatory sites, kinases or methyltransferase are represented in white boxes and the pathway that in turn they regulate. Upstream modulators (top) are depicted in correspondence of the plasma membrane (PM). In detail, on the left G-protein-coupled receptors (GPCRs)-mediated signal transduction by which several growth factors and hormones regulate the kinase module of the Hippo pathway via RhoA-GTPases. Going forward, the cadherin-catenin complex involved in both structural roles and in the cytoplasmic restrain of YAP. YAP cytosol-nucleus shuttling is also modulated by proteins involved in cell polarity and tight junctions, such as the Scribble complex, Crumbs (CRB) family members and Merlin which mainly operate for the recruitment, stabilization and function of the kinase module. On the right, signals of mechanotransduction such as cell density, extracellular matrix (ECM) stiffness and stretching are reported. AMOTL1: angiomotin-like 1; AMPK: AMP-activated protein kinase; C-Abl: Abl proto-oncogene; CK1: casein kinase 1; DLG5: disc large 5; NLK: nemo-like kinase; PKA: cAMP-dependent protein kinase; PKC: protein kinase C; PTPN14: nonreceptor tyrosine phosphatase 14; Set7: SET-domain containing 7, histone lysine methyltransferase.
